Transcription factor: ZNF335 (zinc finger protein 335)
Species: Homo sapiens
Database: TRRUST v2
Content: regulatory links found by sentence-based text mining and checked by hand

Targets, direction not stated (1):
- REST (RE1 silencing transcription factor): PMID 23178126
